invasion plasmid antigen
KEGG ortholog K13791
Symbol: ipaH9.8

[Pathways]
- Shigellosis (map05131)

[Networks]
- Shigella (nt06182)
- NLR signaling (nt06521)
- Shigella IpaH9.8 to NOD-NFKB signaling pathway (N00941)

[References]
- Okuda J et al. Shigella effector IpaH9.8 binds to a splicing factor U2AF(35) to modulate host immune responses. Biochem Biophys Res Commun 333:531-9 (2005) doi:10.1016/j.bbrc.2005.05.145
- Rohde JR et al. Type III secretion effectors of the IpaH family are E3 ubiquitin ligases. Cell Host Microbe 1:77-83 (2007) doi:10.1016/j.chom.2007.02.002
